TNF-R1 signaling pathways
Hepatocyte Death: A Clear and Present Danger. HARMEET MALHI, et al. Physiol Rev. ;90(3):1165-1194. PMC2943859, FIG. 9

TNF-R1 signaling pathways. Engagement of TNF-R1 by TNF-α induces recruitment of TRADD, RIP1, TRAF2, and c-IAP1/2 to the receptor to form the membrane-bound complex I. Two distinct pathways originate from the association of RIP1 and TRAF-2 to the receptor. The first one promotes survival by activation of the catalytic IKK complex, leading to phosphorylation of the NF-κB inhibitory protein IκBα and its degradation via the ubiquitin-proteasome pathway, allowing NF-κB to translocate to the nucleus and initiate transcription of anti-apoptotic target genes, such as cFLIP, cIAP-1, cIAP-2, TRAF1, TRAF2, XIAP, and Gadd45β. The second one leads to activation of JNK via the consequential activation of MEKK1/3 and MKK4/7. Activation of JNK is usually transient due to prompt inhibition by NF-κB-regulated proteins, such as XIAP and Gadd45β; however, sustained activation of JNK due to defects in NF-κB transcriptional activity results in c-FLIP degradation, enhanced caspase 8 activation, and apoptosis. Following the transient formation of complex I, the receptor is internalized by endocytosis and RIP1, TRAF2 and TRADD dissociated from TNF-R1, allowing the recruitment of FADD and caspase 8. The newly formed cytosolic complex (named complex II) promotes the activation of caspase 8, initiating the apoptotic cascade. This apoptotic pathway is inhibited by NF-κB-mediated expression of cFLIPL, which binds to caspase 8 and prevents its proteolytic activation.

Possible Homo sapiens genes, matched automatically to the figure's text: TRADD, TRAF2, FADD, TRAF1, XIAP, GADD45B
